Caption: A schematic depicting our model in which maturing erythroid cells rely on LAT3-mediated NEAA uptake to maintain homeostasis. In the absence of adequate uptake, reduced NEAA content, particularly L-leucine, triggers a reduction in mTORC1/4E-BP signalling and subsequent repression in translation for globin proteins. This mechanism is distinct from the previously identified eIF2α-dependent mechanism that becomes activated with severe amino acid deprivation (GCN2) or heme availability (HRI).
Paper: The mTORC1/4E-BP pathway coordinates hemoglobin production with L-leucine availability. Jacky Chung, et al. Sci Signal. ;8(372):ra34-ra34. PMC4402725, F7
Pathway figure: The mTORC1/4E-BP pathway coordinates hemoglobin production with L-leucine availability
